Caption: Pathway schematic of the effect of paeoniflorin on TGF-β1/Smads signaling pathway in chronic heart failure rats. TGF-β1, transforming growth factor β1.
Paper: Effect of paeoniflorin on cardiac remodeling in chronic heart failure rats through the transforming growth factor β1/Smad signaling pathway. Mao Liu, et al. Cardiovasc Diagn Ther. 2019 Jun;9(3):272-280. PMC6603499, F2
Pathway figure: Pathway schematic of the effect of paeoniflorin on TGFB1/Smads signaling pathway in chronic heart failure rats
